Type: synthetic organic

Targets:
bromodomain containing 4 [BRD4] (inhibitor, inhibition; pKd 7.3; human; PMID 20871596)
bromodomain testis associated [Brdt] (inhibitor, inhibition; pIC50 8.0; mouse; PMID 22901802)
bromodomain testis associated [BRDT] (inhibitor, inhibition; pIC50 8.0; human; PMID 22901802)

Ligand: (+)-JQ1